Relations of Homo sapiens MIDEAS in Comparative Toxicogenomics Database, through Pathway Commons
Gene-to-gene relations here were derived automatically, often by joining two papers through a shared chemical. They need not mean that one gene acts on the other.

MIDEAS has its expression controlled by NOG [PMID 27188386].
MIDEAS is affected by 17beta-estradiol [PMID 23019147]; 3-methylcholanthrene [PMID 20348232]; FR900359 [PMID 37730182]; N(alpha)-methyl-L-tryptophan [PMID 31054353]; Silver [PMID 26014281]; aristolochic acid A [PMID 33212167]; benzo[a]pyrene [PMID 27901495]; benzo[a]pyrene diol epoxide I [PMID 20382639]; caffeine [PMID 35688186]; cisplatin [PMID 27392435]; coumarin [PMID 35688186]; crotonaldehyde [PMID 20471460]; diazinon [PMID 22964155]; dicrotophos [PMID 28302478]; dorsomorphin [PMID 27188386]; doxorubicin [PMID 29803840]; ethylparaben [PMID 37690743]; formaldehyde [PMID 20655997]; lead(0) [PMID 28903495]; leflunomide [PMID 28988120]; methylmercury chloride [PMID 28001369]; paracetamol [PMID 29067470]; phenylmercury acetate [PMID 26272509, 27188386]; potassium dichromate [PMID 23718831]; trichostatin A [PMID 26272509, 27188386].
MIDEAS is affected by valproic acid [PMID 23179753, 24383497, 26272509, 27188386, 28001369, 29154799].
MIDEAS is in a complex with AHR.